MNXR193516: reaction in the MetaNetX namespace

Reaction: dTDP-3-acetamido-3,6-dideoxy-alpha-D-glucose (MNXM1100489) + beta-D-Ribf-(1->4)-beta-D-Gal-(1->3)-alpha-D-GalNAc-diphospho-ditrans,octacis-undecaprenol (MNXM1132557) = beta-D-Qui3NAc-(1->3)-beta-D-Ribf-(1->4)-beta-D-Gal-(1->3)-alpha-D-GalNAc-PP-Und (MNXM1132558) + dTDP (MNXM152) + 3 H(+) (MNXM1)
Mass and charge balanced.
Compounds:
- dTDP-3-acetamido-3,6-dideoxy-alpha-D-glucose (MNXM1100489; keggC:C22257), C18H29N3O15P2, charge 0, SMILES CC(=O)N[C@@H]1[C@@H](O)[C@@H](OP(=O)(O)OP(=O)(O)OC[C@H]2O[C@@H](N3C=C(C)C(=O)NC3=O)C[C@@H]2O)O[C@H](C)[C@H]1O
- beta-D-Ribf-(1->4)-beta-D-Gal-(1->3)-alpha-D-GalNAc-diphospho-ditrans,octacis-undecaprenol (MNXM1132557; metacycM:CPD-23821), C74H121NO21P2, charge -2, SMILES CC(=O)N[C@H]1[C@@H](OP(=O)([O-])OP(=O)([O-])OC/C=C(/C)CC/C=C(/C)CC/C=C(/C)CC/C=C(/C)CC/C=C(/C)CC/C=C(/C)CC/C=C(/C)CC/C=C(/C)CC/C=C(\C)CC/C=C(\C)CCC=C(C)C)O[C@H](CO)[C@H](O)[C@@H]1O[C@@H]1O[C@H](CO)[C@H](O[C@@H]2O[C@H](CO)[C@@H](O)[C@H]2O)[C@H](O)[C@H]1O
- beta-D-Qui3NAc-(1->3)-beta-D-Ribf-(1->4)-beta-D-Gal-(1->3)-alpha-D-GalNAc-PP-Und (MNXM1132558; metacycM:CPD-23822), C82H134N2O25P2, charge -2, SMILES CC(=O)N[C@@H]1[C@@H](O)[C@H](O[C@H]2[C@@H](O)[C@H](O[C@@H]3[C@H](O)[C@@H](O)[C@H](O[C@H]4[C@@H](O)[C@@H](CO)O[C@H](OP(=O)([O-])OP(=O)([O-])OC/C=C(/C)CC/C=C(/C)CC/C=C(/C)CC/C=C(/C)CC/C=C(/C)CC/C=C(/C)CC/C=C(/C)CC/C=C(/C)CC/C=C(\C)CC/C=C(\C)CCC=C(C)C)[C@@H]4NC(C)=O)O[C@@H]3CO)O[C@@H]2CO)O[C@H](C)[C@H]1O
- dTDP (MNXM152; chebi:58369), C10H13N2O11P2, charge -3, SMILES CC1=CN([C@H]2C[C@H](O)[C@@H](COP(=O)([O-])OP(=O)([O-])[O-])O2)C(=O)NC1=O
- H(+) (MNXM1; mnx:PROTON), H, charge 1, SMILES [H+]
EC numbers: 2.4.1

The same reaction in each source database:
- MetaCyc RXN-21906: dTDP-3-acetamido-3,6-dideoxy-alpha-D-glucopyranose + beta-D-Ribf-(1->4)-beta-D-Gal-(1->3)-alpha-D-GalNAc-diphospho-ditrans,octacis-undecaprenol => dTDP + beta-D-Qui3NAc-(1->3)-beta-D-Ribf-(1->4)-beta-D-Gal-(1->3)-alpha-D-GalNAc-PP-Und + H+
